si-wu-tang
Homo sapiens, Comparative Toxicogenomics Database, MeSH C403258

Si-wu-tang results in increased expression of mRNA:
- GCLC, GCLM, HMOX1, NQO1, SLC7A11 (PMID 21464939)

Si-wu-tang results in increased activity of protein:
- HSF1 (PMID 34170685)
- NFE2L2 (PMID 21464939)
